foxa3 (ZFIN:ZDB-GENE-980526-423)
GO-CAM causal activity model. Organism: Danio rerio.

Annotated activities:
- foxa3 acts causally upstream of or within axial mesoderm morphogenesis [genetic interaction: PMID 21172337]
- foxa3 acts causally upstream of or within floor plate development [mutant phenotype: PMID 21172337]
- foxa3 acts causally upstream of or within hatching gland development [mutant phenotype: PMID 21172337]
- foxa3 acts causally upstream of or within neural plate anterior/posterior regionalization [genetic interaction: PMID 16364286]
- foxa3 acts causally upstream of or within brain development [genetic interaction: PMID 16364286]
Other statements:
- foxa3 (located in nucleus) [direct assay: PMID 9895329]